# general receptor for phosphoinositides 1-associated scaffold protein
KEGG ortholog K24053
Symbol: GRASP

Functional classification:
KEGG Orthology (KO) > Brite Hierarchies > Protein families: signaling and cellular processes > Domain-containing proteins not elsewhere classified
Domain-containing proteins not elsewhere classified > PDZ domain-containing proteins > Other PDZ domain-containing proteins

Genes in model organisms:
Homo sapiens (human): TAMALIN
Mus musculus (house mouse): Tamalin
Drosophila melanogaster (fruit fly): ssp6
Rattus norvegicus (rat): Tamalin
Danio rerio (zebrafish): tamalin

Cross-references:
GO: 0030306

References:
White DT et al. GRASP and IPCEF promote ARF-to-Rac signaling and cell migration by coordinating the association of ARNO/cytohesin 2 with Dock180. Mol Biol Cell 21:562-71 (2010) doi:10.1091/mbc.E09-03-0217
